# Candidapepsin-5 (gene SAP5, UniProt P43094, HMDBP14602); also called ACP 5, Aspartate protease 5, Secreted aspartic protease 5

Organism: Candida albicans SC5314
EC: 3.4.23.24
Specific function: Secreted aspartic peptidases (SAPs) are a group of ten acidic hydrolases considered as key virulence factors. These enzymes supply the fungus with nutrient amino acids as well as are able to degrade the selected host's proteins involved in the immune defense. During infection, plays an important role in penetration into deeper tissues and interaction with host defense. Moreover, acts toward human hemoglobin though limited proteolysis to generate a variety of antimicrobial hemocidins, enabling to compete with the other microorganisms of the same physiological niche using the microbicidal peptides generated from the host protein.
Domains: Asp (PF00026)

## Associated metabolites
TRYPSINOGEN

## Gene Ontology
Biological process: proteolysis; single-species biofilm formation; fungal-type cell wall organization; pathogenesis
Cellular component: fungal-type cell wall; fungal biofilm matrix; extracellular region
Molecular function: aspartic-type endopeptidase activity

## References
PMID 15123810, PMID 17419877, PMID 24025428, PMID 11478679, PMID 21646240, PMID 23484407, PMID 23927842, PMID 7984113, PMID 15731084, PMID 23262278